L-serine-phosphatidylethanolamine phosphatidyltransferase
Rhea reaction RHEA:27606

Enzyme classification: EC 2.7.8.29, L-serine-phosphatidylethanolamine phosphatidyltransferase
Equation: a 1,2-diacyl-sn-glycero-3-phosphoethanolamine + L-serine = a 1,2-diacyl-sn-glycero-3-phospho-L-serine + ethanolamine
Left side:
- a 1,2-diacyl-sn-glycero-3-phosphoethanolamine [1,2-diacyl-sn-glycero-3-phosphoethanolamine zwitterion]: CHEBI:64612; formula C7H12NO8PR2, charge 0; SMILES [1*]C(=O)OC[C@H](COP(=O)([O-])OCC[NH3+])OC([2*])=O
- L-serine [L-serine zwitterion]: CHEBI:33384; formula C3H7NO3, charge 0; SMILES [NH3+][C@@H](CO)C(=O)[O-]
Right side:
- a 1,2-diacyl-sn-glycero-3-phospho-L-serine [3-sn-phosphatidyl-L-serine(1−)]: CHEBI:57262; formula C8H11NO10PR2, charge -1; SMILES *C(=O)OC[C@H](COP(=O)([O-])OC[C@H]([NH3+])C(=O)[O-])OC(*)=O
- ethanolamine [ethanolaminium(1+)]: CHEBI:57603; formula C2H8NO, charge 1; SMILES [NH3+]CCO
Reaction SMILES (left to right): [1*]C(=O)OC[C@H](COP(=O)([O-])OCC[NH3+])OC([2*])=O.[NH3+][C@@H](CO)C(=O)[O-]>>*C(=O)OC[C@H](COP(=O)([O-])OC[C@H]([NH3+])C(=O)[O-])OC(*)=O.[NH3+]CCO
Status: approved, chemically balanced.
Gene Ontology function: GO:0106245 L-serine-phosphatidylethanolamine phosphatidyltransferase activity
Cross-references: KEGG R07376; MetaCyc RXN-1382

Enzymes curated in Swiss-Prot (17 proteins, 10 organisms):
- Arabidopsis thaliana (Mouse-ear cress): PSS1, L-serine--phosphatidylethanolamine / L-serine--phosphatidylcholine phosphatidyltransferase (F4HXY7; physiological direction left-to-right; experimental; PMID:21554450)
- Cricetulus griseus (Chinese hamster) (Cricetulus barabensis griseus): PTDSS2, Phosphatidylserine synthase 2 (O08888; physiological direction left-to-right; experimental; PMID:12912985, PMID:3084470, PMID:9235902); PTDSS1, Phosphatidylserine synthase 1 (Q00576; physiological direction left-to-right; experimental; PMID:1748687, PMID:3084470, PMID:9539713)
- Drosophila melanogaster (Fruit fly): Pss, Phosphatidylserine synthase (Q9VPD3; experimental; PMID:31869331)
- Homo sapiens (Human): PTDSS1, Phosphatidylserine synthase 1 (P48651; physiological direction left-to-right; experimental; PMID:19014349, PMID:24241535); PTDSS2, Phosphatidylserine synthase 2 (Q9BVG9; physiological direction left-to-right; experimental; PMID:19014349)
- Mus musculus (Mouse): Ptdss1, Phosphatidylserine synthase 1 (Q99LH2; physiological direction left-to-right; experimental; PMID:10432300, PMID:10938271, PMID:18343815, PMID:9516423); Ptdss2, Phosphatidylserine synthase 2 (Q9Z1X2; physiological direction left-to-right; experimental; PMID:10432300, PMID:10938271, PMID:12361952, PMID:23071296)
- Bos taurus (Bovine): PTDSS1, Phosphatidylserine synthase 1 (Q2KHY9; physiological direction left-to-right; by similarity)
- Danio rerio (Zebrafish) (Brachydanio rerio): ptdss2, Phosphatidylserine synthase 2 (E7EY42; physiological direction left-to-right; by similarity); ptdss1, Phosphatidylserine synthase 1 (Q803C9; physiological direction left-to-right; by similarity)
- Gallus gallus (Chicken): PTDSS1, Phosphatidylserine synthase 2 (E1BYA3; physiological direction left-to-right; by similarity); PTDSS1, Phosphatidylserine synthase 1 (Q5ZM65; physiological direction left-to-right; by similarity)
- Rattus norvegicus (Rat): Ptdss2, Phosphatidylserine synthase 2 (B2GV22; physiological direction left-to-right; by similarity); Ptdss1, Phosphatidylserine synthase 1 (Q5PQL5; physiological direction left-to-right; by similarity)
- Xenopus tropicalis (Western clawed frog) (Silurana tropicalis): ptdss1, Phosphatidylserine synthase 1 (B1H3H9; physiological direction left-to-right; by similarity); ptdss2, Phosphatidylserine synthase 2 (Q08D11; physiological direction left-to-right; by similarity)

Literature: PMID:10432300, PMID:23071296, PMID:19014349
